SLC5A5 (Homo sapiens): relations recorded in Recon X
The pairs below are inferred automatically from reactions and complexes. Any citations are for those, not for the pair itself.

SLC5A5 catalyses a step that follows the step catalysed by AQP9 [PMID 2490366, 8063771, 8559252, 8806637, 9341168, 9733774 and 8 more]; ARG1 [PMID 1008818, 2490366, 8063771, 8559252, 8806637, 9341168 and 6 more]; ATP1A1 [PMID 1372904, 2430951, 2477373, 2490366, 2559024, 2838329 and 28 more]; ATP1A2 [PMID 1372904, 2430951, 2477373, 2490366, 2559024, 2838329 and 28 more]; ATP1A3 [PMID 1372904, 2430951, 2477373, 2490366, 2559024, 2838329 and 28 more]; ATP1A4 [PMID 1372904, 2430951, 2477373, 2490366, 2559024, 2838329 and 28 more]; ATP1B1 [PMID 1372904, 2430951, 2477373, 2490366, 2559024, 2838329 and 28 more]; ATP1B2 [PMID 1372904, 2430951, 2477373, 2490366, 2559024, 2838329 and 28 more]; ATP1B3 [PMID 1372904, 2430951, 2477373, 2490366, 2559024, 2838329 and 28 more]; ATP1B4 [PMID 1372904, 2490366, 7537337, 7789985, 8063771, 8559252 and 11 more]; CLTRN [PMID 1372904, 2490366, 7537337, 7789985, 8063771, 8559252 and 13 more]; LPO [PMID 2490366, 8063771, 8559252, 8806637, 9341168, 10600166 and 6 more]; PRDX6 [PMID 2490366, 8063771, 8559252, 8806637, 9341168, 10600166 and 6 more]; RRM1 [PMID 1324004, 1372904, 2206910, 2490366, 7537337, 7789985 and 16 more]; RRM2 [PMID 1324004, 1372904, 2206910, 2490366, 7537337, 7789985 and 16 more]; RRM2B [PMID 1324004, 1372904, 2206910, 2490366, 7537337, 7789985 and 16 more]; SLC10A2 [PMID 1372904, 2490366, 6469982, 7537337, 7592981, 7789985 and 14 more]; SLC12A1 [PMID 1372904, 2490366, 7537337, 7629105, 7789985, 8063771 and 13 more]; SLC12A3 [PMID 1372904, 2490366, 7537337, 7789985, 8063771, 8528245 and 12 more]; SLC13A1 [PMID 1372904, 2490366, 7537337, 7789985, 8063771, 8559252 and 10 more]; SLC13A2 [PMID 1372904, 2490366, 7537337, 7789985, 8063771, 8559252 and 12 more]; SLC13A3 [PMID 1372904, 2490366, 7537337, 7789985, 8063771, 8559252 and 10 more]; SLC13A4 [PMID 1372904, 2490366, 7537337, 7789985, 8063771, 8559252 and 10 more]; SLC13A5 [PMID 1372904, 2490366, 7537337, 7789985, 8063771, 8559252 and 12 more]; SLC17A1 [PMID 1372904, 2490366, 7537337, 7789985, 8063771, 8559252 and 12 more].
SLC5A5 catalyses a step that follows the step catalysed by SLC17A2 [PMID 1372904, 2490366, 7537337, 7789985, 8063771, 8559252 and 12 more]; SLC17A3 [PMID 1372904, 2490366, 7537337, 7789985, 8063771, 8559252 and 12 more]; SLC17A4 [PMID 1372904, 2490366, 7537337, 7789985, 8063771, 8559252 and 12 more]; SLC1A1 [PMID 1372904, 2490366, 7537337, 7789985, 8063771, 8559252 and 9 more]; SLC1A2 [PMID 1372904, 2490366, 7537337, 7789985, 8063771, 8559252 and 9 more]; SLC1A4 [PMID 1372904, 2490366, 7537337, 7789985, 8063771, 8559252 and 11 more]; SLC1A5 [PMID 1372904, 2490366, 7537337, 7789985, 8063771, 8559252 and 9 more]; SLC1A6 [PMID 1372904, 2490366, 7537337, 7789985, 8063771, 8559252 and 9 more]; SLC1A7 [PMID 1372904, 2490366, 7537337, 7789985, 8063771, 8559252 and 9 more]; SLC20A1 [PMID 1372904, 2490366, 7537337, 7789985, 8063771, 8559252 and 12 more]; SLC22A5 [PMID 1372904, 2490366, 7537337, 7789985, 8063771, 8559252 and 15 more]; SLC23A1 [PMID 1372904, 2490366, 7537337, 7789985, 8063771, 8559252 and 16 more]; SLC24A2 [PMID 1372904, 2490366, 7537337, 7789985, 8063771, 8559252 and 14 more]; SLC24A3 [PMID 1372904, 2490366, 7537337, 7789985, 8063771, 8559252 and 14 more]; SLC25A20 [PMID 1372904, 2490366, 7537337, 7789985, 8063771, 8559252 and 9 more]; SLC26A4 [PMID 8559252, 8806637, 9171822, 9341168, 9388506, 9745458 and 9 more]; SLC27A2 [PMID 1372904, 2490366, 7537337, 7789985, 8063771, 8559252 and 11 more]; SLC27A3 [PMID 1372904, 2490366, 7537337, 7789985, 8063771, 8559252 and 11 more]; SLC27A4 [PMID 1372904, 2490366, 7537337, 7789985, 8063771, 8559252 and 11 more]; SLC27A5 [PMID 1372904, 2490366, 7537337, 7789985, 8063771, 8559252 and 11 more]; SLC28A2 [PMID 1372904, 2490366, 7537337, 7789985, 8063771, 8559252 and 9 more]; SLC28A3 [PMID 1372904, 2490366, 7537337, 7789985, 8063771, 8559252 and 9 more]; SLC34A2 [PMID 1372904, 2490366, 7537337, 7789985, 8063771, 8559252 and 12 more]; SLC34A3 [PMID 1372904, 2490366, 7537337, 7789985, 8063771, 8559252 and 12 more]; SLC38A1 [PMID 1348489, 1372904, 1376926, 2490366, 7534987, 7537337 and 23 more].
SLC5A5 catalyses a step that follows the step catalysed by SLC38A2 [PMID 1348489, 1372904, 2490366, 7534987, 7537337, 7789985 and 21 more]; SLC38A3 [PMID 1372904, 2490366, 7537337, 7789985, 8063771, 8559252 and 11 more]; SLC38A4 [PMID 1348489, 1372904, 1376926, 2490366, 7534987, 7537337 and 23 more]; SLC38A5 [PMID 1372904, 2490366, 7537337, 7789985, 8063771, 8559252 and 11 more]; SLC3A1 [PMID 1372904, 2490366, 7537337, 7789985, 8063771, 8559252 and 9 more]; SLC3A2 [PMID 1348489, 1372904, 1376926, 2490366, 7534987, 7537337 and 23 more]; SLC4A10 [PMID 1372904, 2490366, 7537337, 7789985, 8063771, 8559252 and 9 more]; SLC4A7 [PMID 1372904, 2490366, 7537337, 7789985, 8063771, 8559252 and 24 more]; SLC4A8 [PMID 1372904, 2490366, 7537337, 7789985, 8063771, 8559252 and 9 more]; SLC5A1 [PMID 1372904, 2490366, 7537337, 7789985, 8063771, 8559252 and 10 more]; SLC5A10 [PMID 1372904, 1415574, 2490366, 7537337, 7789985, 8063771 and 12 more]; SLC5A11 [PMID 1372904, 2490366, 7537337, 7789985, 8063771, 8559252 and 10 more]; SLC5A12 [PMID 1372904, 1415574, 2490366, 7537337, 7789985, 8063771 and 12 more]; SLC5A2 [PMID 1372904, 1415574, 2490366, 7537337, 7789985, 8063771 and 12 more]; SLC5A3 [PMID 1372904, 1415574, 2490366, 7537337, 7789985, 8063771 and 14 more]; SLC5A7 [PMID 1372904, 2490366, 7537337, 7789985, 8063771, 8559252 and 11 more]; SLC5A8 [PMID 1217270, 8559252, 8806637, 9171822, 9341168, 9388506 and 9 more]; SLC5A9 [PMID 1372904, 1415574, 2490366, 7537337, 7789985, 8063771 and 13 more]; SLC6A1 [PMID 1372904, 2490366, 7537337, 7789985, 8063771, 8559252 and 9 more]; SLC6A11 [PMID 1372904, 2490366, 7537337, 7789985, 8063771, 8559252 and 9 more]; SLC6A12 [PMID 1372904, 2490366, 7537337, 7789985, 8063771, 8559252 and 9 more]; SLC6A13 [PMID 1372904, 2490366, 7537337, 7789985, 8063771, 8559252 and 9 more]; SLC6A14 [PMID 1348489, 1372904, 1376926, 2490366, 7534987, 7537337 and 26 more]; SLC6A2 [PMID 1372904, 2490366, 7537337, 7789985, 8063771, 8559252 and 9 more]; SLC6A20 [PMID 1372904, 2490366, 7537337, 7789985, 8063771, 8559252 and 13 more].
SLC5A5 catalyses a step that follows the step catalysed by SLC6A3 [PMID 1372904, 2490366, 7537337, 7789985, 8063771, 8559252 and 9 more]; SLC6A4 [PMID 1372904, 2490366, 7537337, 7789985, 8063771, 8559252 and 9 more]; SLC6A5 [PMID 1372904, 2490366, 7537337, 7789985, 8063771, 8559252 and 9 more]; SLC6A6 [PMID 1324004, 1372904, 2206910, 2490366, 7537337, 7789985 and 16 more]; SLC6A7 [PMID 1372904, 2490366, 7537337, 7789985, 8063771, 8559252 and 9 more]; SLC6A8 [PMID 1372904, 2490366, 7537337, 7789985, 8063771, 8559252 and 9 more]; SLC7A1 [PMID 1348489, 1372904, 1376926, 2490366, 7534987, 7537337 and 23 more]; SLC7A2 [PMID 1348489, 1372904, 1376926, 2490366, 7534987, 7537337 and 23 more]; SLC7A3 [PMID 1348489, 1372904, 1376926, 2490366, 7534987, 7537337 and 23 more]; SLC7A5 [PMID 1372904, 2490366, 7537337, 7789985, 8063771, 8559252 and 10 more]; SLC7A6 [PMID 1372904, 2490366, 7537337, 7789985, 8063771, 8559252 and 12 more]; SLC7A7 [PMID 1372904, 2490366, 7537337, 7789985, 8063771, 8559252 and 11 more]; SLC7A9 [PMID 1372904, 2490366, 7537337, 7789985, 8063771, 8559252 and 9 more]; SLC8A2 [PMID 1372904, 2484986, 2490366, 7537337, 7789985, 8063771 and 10 more]; SLC9A1 [PMID 1372904, 2490366, 2536298, 2581505, 7537337, 7631746 and 17 more]; SLC9A2 [PMID 1372904, 2490366, 2536298, 2581505, 7537337, 7631746 and 17 more]; SLC9A3 [PMID 1372904, 2490366, 2536298, 2581505, 7537337, 7631746 and 17 more]; SLC9A4 [PMID 2536298, 2581505, 7631746, 7759094, 8199403, 8559252 and 11 more]; SLC9A7 [PMID 1372904, 2490366, 7537337, 7789985, 8063771, 8559252 and 10 more]; SLC9A8 [PMID 1372904, 2490366, 7537337, 7789985, 8063771, 8559252 and 10 more].
SLC5A5 catalyses a step that precedes the step catalysed by AQP9 [PMID 2490366, 8063771, 8559252, 8806637, 9341168, 9733774 and 8 more]; ATP1A1 [PMID 1372904, 2430951, 2477373, 2490366, 2559024, 2838329 and 25 more]; ATP1A2 [PMID 1372904, 2430951, 2477373, 2490366, 2559024, 2838329 and 25 more]; ATP1A3 [PMID 1372904, 2430951, 2477373, 2490366, 2559024, 2838329 and 25 more]; ATP1A4 [PMID 1372904, 2430951, 2477373, 2490366, 2559024, 2838329 and 25 more]; ATP1B1 [PMID 1372904, 2430951, 2477373, 2490366, 2559024, 2838329 and 25 more]; ATP1B2 [PMID 1372904, 2430951, 2477373, 2490366, 2559024, 2838329 and 25 more]; ATP1B3 [PMID 1372904, 2430951, 2477373, 2490366, 2559024, 2838329 and 25 more]; ATP1B4 [PMID 1372904, 2490366, 7537337, 7789985, 8063771, 8559252 and 11 more]; CLTRN [PMID 1372904, 2490366, 7537337, 7789985, 8063771, 8559252 and 13 more]; LPO [PMID 2490366, 8063771, 8559252, 8806637, 9341168, 10600166 and 6 more]; PRDX6 [PMID 2490366, 8063771, 8559252, 8806637, 9341168, 10600166 and 6 more]; RRM1 [PMID 1324004, 1372904, 2206910, 2490366, 7537337, 7789985 and 16 more]; RRM2 [PMID 1324004, 1372904, 2206910, 2490366, 7537337, 7789985 and 16 more]; RRM2B [PMID 1324004, 1372904, 2206910, 2490366, 7537337, 7789985 and 16 more]; SLC10A2 [PMID 1372904, 2490366, 6469982, 7537337, 7592981, 7789985 and 14 more]; SLC12A1 [PMID 1372904, 2490366, 7537337, 7629105, 7789985, 8063771 and 13 more]; SLC12A3 [PMID 1372904, 2490366, 7537337, 7789985, 8063771, 8528245 and 12 more]; SLC13A1 [PMID 1372904, 2490366, 7537337, 7789985, 8063771, 8559252 and 10 more]; SLC13A2 [PMID 1372904, 2490366, 7537337, 7789985, 8063771, 8559252 and 12 more]; SLC13A3 [PMID 1372904, 2490366, 7537337, 7789985, 8063771, 8559252 and 10 more]; SLC13A4 [PMID 1372904, 2490366, 7537337, 7789985, 8063771, 8559252 and 10 more]; SLC13A5 [PMID 1372904, 2490366, 7537337, 7789985, 8063771, 8559252 and 12 more]; SLC17A1 [PMID 8559252, 8806637, 8815811, 9341168, 10893432, 11034615 and 6 more]; SLC17A2 [PMID 8559252, 8806637, 8815811, 9341168, 10893432, 11034615 and 6 more].
SLC5A5 catalyses a step that precedes the step catalysed by SLC17A3 [PMID 8559252, 8806637, 8815811, 9171822, 9341168, 10893432 and 8 more]; SLC17A4 [PMID 8559252, 8806637, 8815811, 9341168, 10893432, 11034615 and 6 more]; SLC1A1 [PMID 1372904, 2490366, 7537337, 7789985, 8063771, 8559252 and 9 more]; SLC1A2 [PMID 1372904, 2490366, 7537337, 7789985, 8063771, 8559252 and 9 more]; SLC1A4 [PMID 1372904, 2490366, 7537337, 7789985, 8063771, 8559252 and 11 more]; SLC1A5 [PMID 1372904, 2490366, 7537337, 7789985, 8063771, 8559252 and 9 more]; SLC1A6 [PMID 1372904, 2490366, 7537337, 7789985, 8063771, 8559252 and 9 more]; SLC1A7 [PMID 1372904, 2490366, 7537337, 7789985, 8063771, 8559252 and 9 more]; SLC20A1 [PMID 8559252, 8806637, 8815811, 9341168, 10893432, 11034615 and 6 more]; SLC22A5 [PMID 1372904, 2490366, 7537337, 7789985, 8063771, 8559252 and 15 more]; SLC23A1 [PMID 1372904, 2490366, 7537337, 7789985, 8063771, 8559252 and 16 more]; SLC24A2 [PMID 1372904, 2490366, 7537337, 7789985, 8063771, 8559252 and 14 more]; SLC24A3 [PMID 1372904, 2490366, 7537337, 7789985, 8063771, 8559252 and 14 more]; SLC25A20 [PMID 1372904, 2490366, 7537337, 7789985, 8063771, 8559252 and 9 more]; SLC26A4 [PMID 8559252, 8806637, 9171822, 9341168, 9398842, 9618166 and 10 more]; SLC27A2 [PMID 1372904, 2490366, 7537337, 7789985, 8063771, 8559252 and 11 more]; SLC27A3 [PMID 1372904, 2490366, 7537337, 7789985, 8063771, 8559252 and 11 more]; SLC27A4 [PMID 1372904, 2490366, 7537337, 7789985, 8063771, 8559252 and 11 more]; SLC27A5 [PMID 1372904, 2490366, 7537337, 7789985, 8063771, 8559252 and 11 more]; SLC28A2 [PMID 1372904, 2490366, 7537337, 7789985, 8063771, 8559252 and 9 more]; SLC28A3 [PMID 1372904, 2490366, 7537337, 7789985, 8063771, 8559252 and 9 more]; SLC34A2 [PMID 8559252, 8806637, 8815811, 9341168, 10893432, 11034615 and 6 more]; SLC34A3 [PMID 8559252, 8806637, 8815811, 9341168, 10893432, 11034615 and 6 more]; SLC38A1 [PMID 1348489, 1372904, 1376926, 2490366, 7534987, 7537337 and 23 more]; SLC38A2 [PMID 1348489, 1372904, 2490366, 7534987, 7537337, 7789985 and 21 more].
SLC5A5 catalyses a step that precedes the step catalysed by SLC38A3 [PMID 1372904, 2490366, 7537337, 7789985, 8063771, 8559252 and 11 more]; SLC38A4 [PMID 1348489, 1372904, 1376926, 2490366, 7534987, 7537337 and 23 more]; SLC38A5 [PMID 1372904, 2490366, 7537337, 7789985, 8063771, 8559252 and 11 more]; SLC3A1 [PMID 1372904, 2490366, 7537337, 7789985, 8063771, 8559252 and 9 more]; SLC3A2 [PMID 1348489, 1372904, 1376926, 2490366, 7534987, 7537337 and 23 more]; SLC4A10 [PMID 1372904, 2490366, 7537337, 7789985, 8063771, 8559252 and 9 more]; SLC4A7 [PMID 1372904, 2490366, 7537337, 7789985, 8063771, 8559252 and 21 more]; SLC4A8 [PMID 1372904, 2490366, 7537337, 7789985, 8063771, 8559252 and 9 more]; SLC5A1 [PMID 1372904, 2490366, 7537337, 7789985, 8063771, 8559252 and 10 more]; SLC5A10 [PMID 1372904, 1415574, 2490366, 7537337, 7789985, 8063771 and 12 more]; SLC5A11 [PMID 1372904, 2490366, 7537337, 7789985, 8063771, 8559252 and 10 more]; SLC5A12 [PMID 1372904, 1415574, 2490366, 7537337, 7789985, 8063771 and 12 more]; SLC5A2 [PMID 1372904, 1415574, 2490366, 7537337, 7789985, 8063771 and 12 more]; SLC5A3 [PMID 1372904, 1415574, 2490366, 7537337, 7789985, 8063771 and 14 more]; SLC5A7 [PMID 1372904, 2490366, 7537337, 7789985, 8063771, 8559252 and 11 more]; SLC5A8 [PMID 1217270, 8559252, 8806637, 9171822, 9341168, 10893432 and 6 more]; SLC5A9 [PMID 1372904, 1415574, 2490366, 7537337, 7789985, 8063771 and 13 more]; SLC6A1 [PMID 1372904, 2490366, 7537337, 7789985, 8063771, 8559252 and 9 more]; SLC6A11 [PMID 1372904, 2490366, 7537337, 7789985, 8063771, 8559252 and 9 more]; SLC6A12 [PMID 1372904, 2490366, 7537337, 7789985, 8063771, 8559252 and 9 more]; SLC6A13 [PMID 1372904, 2490366, 7537337, 7789985, 8063771, 8559252 and 9 more]; SLC6A14 [PMID 1348489, 1372904, 1376926, 2490366, 7534987, 7537337 and 26 more]; SLC6A2 [PMID 1372904, 2490366, 7537337, 7789985, 8063771, 8559252 and 9 more]; SLC6A20 [PMID 1372904, 2490366, 7537337, 7789985, 8063771, 8559252 and 13 more]; SLC6A3 [PMID 1372904, 2490366, 7537337, 7789985, 8063771, 8559252 and 9 more].
SLC5A5 catalyses a step that precedes the step catalysed by SLC6A4 [PMID 1372904, 2490366, 7537337, 7789985, 8063771, 8559252 and 9 more]; SLC6A5 [PMID 1372904, 2490366, 7537337, 7789985, 8063771, 8559252 and 9 more]; SLC6A6 [PMID 1324004, 1372904, 2206910, 2490366, 7537337, 7789985 and 16 more]; SLC6A7 [PMID 1372904, 2490366, 7537337, 7789985, 8063771, 8559252 and 9 more]; SLC6A8 [PMID 1372904, 2490366, 7537337, 7789985, 8063771, 8559252 and 9 more]; SLC7A1 [PMID 1348489, 1372904, 1376926, 2490366, 7534987, 7537337 and 23 more]; SLC7A2 [PMID 1348489, 1372904, 1376926, 2490366, 7534987, 7537337 and 23 more]; SLC7A3 [PMID 1348489, 1372904, 1376926, 2490366, 7534987, 7537337 and 23 more]; SLC7A5 [PMID 1372904, 2490366, 7537337, 7789985, 8063771, 8559252 and 10 more]; SLC7A6 [PMID 1372904, 2490366, 7537337, 7789985, 8063771, 8559252 and 12 more]; SLC7A7 [PMID 1372904, 2490366, 7537337, 7789985, 8063771, 8559252 and 11 more]; SLC7A9 [PMID 8559252, 8806637, 9341168, 10893432, 11034615, 12679487 and 3 more]; SLC8A2 [PMID 1372904, 2484986, 2490366, 7537337, 7789985, 8063771 and 10 more]; SLC9A1 [PMID 1372904, 2490366, 2536298, 2581505, 7537337, 7631746 and 17 more]; SLC9A2 [PMID 1372904, 2490366, 2536298, 2581505, 7537337, 7631746 and 17 more]; SLC9A3 [PMID 1372904, 2490366, 2536298, 2581505, 7537337, 7631746 and 17 more]; SLC9A4 [PMID 2536298, 2581505, 7631746, 7759094, 8199403, 8559252 and 11 more]; SLC9A7 [PMID 1372904, 2490366, 7537337, 7789985, 8063771, 8559252 and 12 more]; SLC9A8 [PMID 1372904, 2490366, 7537337, 7789985, 8063771, 8559252 and 11 more].
SLC5A5 controls transport of the chemical Sodium [PMID 1372904, 2490366, 7537337, 7789985, 8063771, 8559252 and 8 more]; iodide [PMID 8559252, 8806637, 9171822, 9341168, 10893432, 11034615 and 3 more]; urea [PMID 2490366, 8063771, 8559252, 8806637, 9341168, 10893432 and 5 more].